iECSE_1348: Transport, Outer Membrane Porin (part 2 of 2)
Organism: Escherichia coli SE11
271 reactions and 7 genes.

134. Glycerol transport via diffusion (extracellular to periplasm) (GLYCtex)
   Glycerol [extracellular space] <-> Glycerol [periplasm]
   Genes: ECSE_0261 or ECSE_0988 or ECSE_1460 or ECSE_2483

135. GTP transport via diffusion (extracellular to periplasm) (GTPtex)
   GTP [extracellular space] <-> GTP [periplasm]
   Genes: ECSE_0261 or ECSE_0988 or ECSE_1460 or ECSE_2483

136. Glycine transport via diffusion (extracellular to periplasm) (GLYtex)
   Glycine [extracellular space] <-> Glycine [periplasm]
   Genes: ECSE_0261 or ECSE_0988 or ECSE_1460 or ECSE_2483

137. Hydrogen peroxide transport via diffusion (external) (H2O2tex)
   Hydrogen peroxide [extracellular space] <-> Hydrogen peroxide [periplasm]
   Genes: ECSE_0261 or ECSE_0988 or ECSE_1460 or ECSE_2483

138. H2O transport via diffusion (extracellular to periplasm) (H2Otex)
   H2O [extracellular space] <-> H2O [periplasm]
   Genes: ECSE_1018 or ECSE_4158 or ECSE_2483 or ECSE_0261 or ECSE_1371 or ECSE_1460 or ECSE_0988 (can also be spontaneous)

139. DIMP transport via diffusion (extracellular to periplasm) (DIMPtex)
   DIMP C10H12N4O7P [extracellular space] <-> DIMP C10H12N4O7P [periplasm]
   Genes: ECSE_0261 or ECSE_0988 or ECSE_1460 or ECSE_2483

140. GMP transport via diffusion (extracellular to periplasm) (GMPtex)
   GMP [extracellular space] <-> GMP [periplasm]
   Genes: ECSE_1460 or ECSE_2483 or ECSE_0261 or ECSE_0988

141. H2s transport via diffusion (extracellular to periplasm) (H2Stex)
   Hydrogen sulfide [extracellular space] <-> Hydrogen sulfide [periplasm]
   Genes: ECSE_0261 or ECSE_0988 or ECSE_1460 or ECSE_2483

142. Hydrogen transport via diffusion (extracellular to periplasm) (H2tex)
   Hydrogen [extracellular space] <-> Hydrogen [periplasm]
   Genes: ECSE_0261 or ECSE_0988 or ECSE_1460 or ECSE_2483

143. 3-hydroxycinnamic acid transport via diffusion (extracellular to periplasm) (HCINNMtex)
   3-hydroxycinnamic acid [extracellular space] <-> 3-hydroxycinnamic acid [periplasm]
   Genes: ECSE_0261 or ECSE_0988 or ECSE_1460 or ECSE_2483

144. Deoxyinosine transport via diffusion (extracellular to periplasm) (DINStex)
   Deoxyinosine [extracellular space] <-> Deoxyinosine [periplasm]
   Genes: ECSE_0261 or ECSE_0988 or ECSE_1460 or ECSE_2483

145. Mercury (Hg+2) transport via diffusion (extracellular to periplasm) (HG2tex)
   Mercury charged 2 [extracellular space] <-> Mercury charged 2 [periplasm]
   Genes: ECSE_0261 or ECSE_0988 or ECSE_1460 or ECSE_2483

146. L-idonate transport via diffusion (extracellular to periplasm) (IDONtex)
   L-Idonate [extracellular space] <-> L-Idonate [periplasm]
   Genes: ECSE_0261 or ECSE_0988 or ECSE_1460 or ECSE_2483

147. L-histidine transport via diffusion (extracellular to periplasm) (HIStex)
   L-Histidine [extracellular space] <-> L-Histidine [periplasm]
   Genes: ECSE_0261 or ECSE_0988 or ECSE_1460 or ECSE_2483

148. L-isoleucine transport via diffusion (extracellular to periplasm) (ILEtex)
   L-Isoleucine [extracellular space] <-> L-Isoleucine [periplasm]
   Genes: ECSE_0261 or ECSE_0988 or ECSE_1460 or ECSE_2483

149. IMP transport via diffusion (extracellular to periplasm) (IMPtex)
   IMP [extracellular space] <-> IMP [periplasm]
   Genes: ECSE_0261 or ECSE_0988 or ECSE_1460 or ECSE_2483

150. L-homoserine transport via diffusion (extracellular to periplasm) (HOMtex)
   L-Homoserine [extracellular space] <-> L-Homoserine [periplasm]
   Genes: ECSE_0261 or ECSE_0988 or ECSE_1460 or ECSE_2483

151. 3-(3-hydroxyphenyl)propionate transport via diffusion (extracellular to periplasm) (HPPPNtex)
   3-(3-hydroxy-phenyl)propionate [extracellular space] <-> 3-(3-hydroxy-phenyl)propionate [periplasm]
   Genes: ECSE_0988 or ECSE_1460 or ECSE_2483 or ECSE_0261

152. Indole transport via diffusion (extracellular to periplasm) (INDOLEtex)
   Indole [extracellular space] <-> Indole [periplasm]
   Genes: ECSE_0261 or ECSE_0988 or ECSE_1460 or ECSE_2483

153. Inositol transport via diffusion (extracellular to periplasm) (INSTtex)
   Myo-Inositol [extracellular space] <-> Myo-Inositol [periplasm]
   Genes: ECSE_0261 or ECSE_0988 or ECSE_1460 or ECSE_2483

154. Hexanoate transport via diffusion (extracellular to periplasm) (HXAtex)
   Hexanoate (n-C6:0) [extracellular space] <-> Hexanoate (n-C6:0) [periplasm]
   Genes: ECSE_2483 or ECSE_0261 or ECSE_0988 or ECSE_1460

155. Isethionate transport via diffusion (extracellular to periplasm) (ISETACtex)
   Isethionic acid [extracellular space] <-> Isethionic acid [periplasm]
   Genes: ECSE_0261 or ECSE_0988 or ECSE_1460 or ECSE_2483

156. Hypoxanthine transport via diffusion (extracellular to periplasm) (HYXNtex)
   Hypoxanthine [extracellular space] <-> Hypoxanthine [periplasm]
   Genes: ECSE_0261 or ECSE_0988 or ECSE_1460 or ECSE_2483

157. Proton transport via diffusion (extracellular to periplasm) (Htex)
   H+ [extracellular space] <-> H+ [periplasm]
   Genes: ECSE_0988 or ECSE_1460 or ECSE_2483 or ECSE_0261

158. L-lactate transport via diffusion (extracellular to periplasm) (L_LACtex)
   L-Lactate [extracellular space] <-> L-Lactate [periplasm]
   Genes: ECSE_0988 or ECSE_1460 or ECSE_2483 or ECSE_0261

159. L-alanyl-D-glutamate transport via diffusion (extracellular to periplasm) (LALADGLUtex)
   L-alanine-D-glutamate [extracellular space] <-> L-alanine-D-glutamate [periplasm]
   Genes: ECSE_2483 or ECSE_1460 or ECSE_0261 or ECSE_0988

160. Potassium transport via diffusion (extracellular to periplasm) (Ktex)
   Potassium [extracellular space] <-> Potassium [periplasm]
   Genes: ECSE_0261 or ECSE_0988 or ECSE_1460 or ECSE_2483

161. L-alanyl-L-glutamate transport via diffusion (extracellular to periplasm) (LALALGLUtex)
   L-alanine-L-glutamate [extracellular space] <-> L-alanine-L-glutamate [periplasm]
   Genes: ECSE_2483 or ECSE_1460 or ECSE_0261 or ECSE_0988

162. Lactose transport via diffusion (extracellular to periplasm) (LCTStex)
   Lactose [extracellular space] <-> Lactose [periplasm]
   Genes: ECSE_0261 or ECSE_0988 or ECSE_1460 or ECSE_2483

163. L-leucine transport via diffusion (extracellular to periplasm) (LEUtex)
   L-Leucine [extracellular space] <-> L-Leucine [periplasm]
   Genes: ECSE_0261 or ECSE_0988 or ECSE_1460 or ECSE_2483

164. Lipoate transport via diffusion (extracellular to periplasm) (LIPOtex)
   Lipoate [extracellular space] <-> Lipoate [periplasm]
   Genes: ECSE_1460 or ECSE_2483 or ECSE_0988 or ECSE_0261

165. Dimethyl sulfoxide transport via diffusion (extracellular to periplasm) (DMSOtex)
   Dimethyl sulfoxide [extracellular space] <-> Dimethyl sulfoxide [periplasm]
   Genes: ECSE_0261 or ECSE_0988 or ECSE_1460 or ECSE_2483

166. Dimethyl sulfide transport via diffusion (extracellular to periplasm) (DMStex)
   Dimethyl sulfide [extracellular space] <-> Dimethyl sulfide [periplasm]
   Genes: ECSE_0261 or ECSE_0988 or ECSE_1460 or ECSE_2483

167. L-lysine transport via diffusion (extracellular to periplasm) (LYStex)
   L-Lysine [extracellular space] <-> L-Lysine [periplasm]
   Genes: ECSE_0261 or ECSE_0988 or ECSE_1460 or ECSE_2483

168. L-Lyxose transport via diffusion (extracellular to periplasm) (LYXtex)
   L-Lyxose [extracellular space] <-> L-Lyxose [periplasm]
   Genes: ECSE_0261 or ECSE_0988 or ECSE_1460 or ECSE_2483

169. Malate transport via diffusion (extracellular to periplasm) (MALtex)
   L-Malate [extracellular space] <-> L-Malate [periplasm]
   Genes: ECSE_0261 or ECSE_0988 or ECSE_1460 or ECSE_2483

170. D-Malate transport via diffusion (extracellular to periplasm) (MALDtex)
   D-Malate [extracellular space] <-> D-Malate [periplasm]
   Genes: ECSE_2483 or ECSE_1460 or ECSE_0261 or ECSE_0988

171. Mannose 6-phosphate transport via diffusion (extracellular to periplasm) (MAN6Ptex)
   D-Mannose 6-phosphate [extracellular space] <-> D-Mannose 6-phosphate [periplasm]
   Genes: ECSE_0261 or ECSE_0988 or ECSE_1460 or ECSE_2483

172. 2-O-alpha-mannosyl-D-glycerate transport via diffusion (extracellular to periplasm) (MANGLYCtex)
   2(alpha-D-Mannosyl)-D-glycerate [extracellular space] <-> 2(alpha-D-Mannosyl)-D-glycerate [periplasm]
   Genes: ECSE_0261 or ECSE_0988 or ECSE_1460 or ECSE_2483

173. D-mannose transport via diffusion (extracellular to periplasm) (MANtex)
   D-Mannose [extracellular space] <-> D-Mannose [periplasm]
   Genes: ECSE_0261 or ECSE_0988 or ECSE_1460 or ECSE_2483

174. D-methionine transport via diffusion (extracellular to periplasm) (METDtex)
   D-Methionine [extracellular space] <-> D-Methionine [periplasm]
   Genes: ECSE_0261 or ECSE_0988 or ECSE_1460 or ECSE_2483

175. L-methionine S-oxide diffusion (extracellular) (METSOX1tex)
   L-Methionine Sulfoxide [extracellular space] <-> L-Methionine Sulfoxide [periplasm]
   Genes: ECSE_0261 or ECSE_0988 or ECSE_1460 or ECSE_2483

176. L-methionine R-oxide diffusion (extracellular) (METSOX2tex)
   L-methionine-R-sulfoxide [extracellular space] <-> L-methionine-R-sulfoxide [periplasm]
   Genes: ECSE_0261 or ECSE_0988 or ECSE_1460 or ECSE_2483

177. Dopamine transport via diffusion (extracellular to periplasm) (DOPAtex)
   Dopamine [extracellular space] <-> Dopamine [periplasm]
   Genes: ECSE_0261 or ECSE_0988 or ECSE_1460 or ECSE_2483

178. L-methionine transport via diffusion (extracellular to periplasm) (METtex)
   L-Methionine [extracellular space] <-> L-Methionine [periplasm]
   Genes: ECSE_0261 or ECSE_0988 or ECSE_1460 or ECSE_2483

179. Magnesium (Mg+2) transport via diffusion (extracellular to periplasm) (MG2tex)
   Magnesium [extracellular space] <-> Magnesium [periplasm]
   Genes: ECSE_0261 or ECSE_0988 or ECSE_1460 or ECSE_2483

180. Doxorubicin transport via diffusion (extracellular to periplasm) (DOXRBCNtex)
   Doxorubicin [extracellular space] <-> Doxorubicin [periplasm]
   Genes: ECSE_1460 or ECSE_2483 or ECSE_0988 or ECSE_0261

181. Minocycline transport via diffusion (extracellular to periplasm) (MINCYCtex)
   Minocycline [extracellular space] <-> Minocycline [periplasm]
   Genes: ECSE_1460 or ECSE_2483 or ECSE_0988 or ECSE_0261

182. Melibiose transport via diffusion (extracellular to periplasm) (MELIBtex)
   Melibiose [extracellular space] <-> Melibiose [periplasm]
   Genes: ECSE_0261 or ECSE_0988 or ECSE_1460 or ECSE_2483

183. Methanol transport via diffusion (extracellular to periplasm) (MEOHtex)
   Methanol [extracellular space] <-> Methanol [periplasm]
   Genes: ECSE_1460 or ECSE_0988 or ECSE_2483 or ECSE_0261

184. Molybdate transport via diffusion (extracellular to periplasm) (MOBDtex)
   Molybdate [extracellular space] <-> Molybdate [periplasm]
   Genes: ECSE_0261 or ECSE_0988 or ECSE_1460 or ECSE_2483

185. S-methyl-L-methionine transport via diffusion (extracellular to periplasm) (MMETtex)
   S-Methyl-L-methionine [extracellular space] <-> S-Methyl-L-methionine [periplasm]
   Genes: ECSE_0261 or ECSE_0988 or ECSE_1460 or ECSE_2483

186. Methanesulfonate transport via diffusion (extracellular to periplasm) (MSO3tex)
   Methanesulfonate [extracellular space] <-> Methanesulfonate [periplasm]
   Genes: ECSE_0261 or ECSE_0988 or ECSE_1460 or ECSE_2483

187. Mannitol transport via diffusion (extracellular to periplasm) (MNLtex)
   D-Mannitol [extracellular space] <-> D-Mannitol [periplasm]
   Genes: ECSE_0261 or ECSE_0988 or ECSE_1460 or ECSE_2483

188. Manganese (Mn+2) transport via diffusion (extracellular to periplasm) (MNtex)
   Manganese [extracellular space] <-> Manganese [periplasm]
   Genes: ECSE_0261 or ECSE_0988 or ECSE_1460 or ECSE_2483

189. Nitrious oxide transport via diffusion (extracellular to periplasm) (N2Otex)
   Nitrous oxide [extracellular space] <-> Nitrous oxide [periplasm]
   Genes: ECSE_0261 or ECSE_0988 or ECSE_1460 or ECSE_2483

190. Nicotinic acid transport via diffusion (extracellular to periplasm) (NACtex)
   Nicotinate [extracellular space] <-> Nicotinate [periplasm]
   Genes: ECSE_0261 or ECSE_0988 or ECSE_1460 or ECSE_2483

191. Sodium transport via diffusion (extracellular to periplasm) (NAtex)
   Sodium [extracellular space] <-> Sodium [periplasm]
   Genes: ECSE_0261 or ECSE_0988 or ECSE_1460 or ECSE_2483

192. Ornithine transport via diffusion (extracellular to periplasm) (ORNtex)
   Ornithine [extracellular space] <-> Ornithine [periplasm]
   Genes: ECSE_0261 or ECSE_0988 or ECSE_1460 or ECSE_2483

193. Orotate transport via diffusion (extracellular to periplasm) (OROTtex)
   Orotate [extracellular space] <-> Orotate [periplasm]
   Genes: ECSE_2483 or ECSE_1460 or ECSE_0988 or ECSE_0261

194. Ammonia transport via diffusion (extracellular to periplasm) (NH4tex)
   Ammonium [extracellular space] <-> Ammonium [periplasm]
   Genes: ECSE_0261 or ECSE_0988 or ECSE_1460 or ECSE_2483

195. Superoxide anion transport via diffusion (extracellular to periplasm) (O2Stex)
   Superoxide anion [extracellular space] <-> Superoxide anion [periplasm]
   Genes: ECSE_1460 or ECSE_2483 or ECSE_0261 or ECSE_0988

196. Oxygen transport via diffusion (extracellular to periplasm) (O2tex)
   O2 [extracellular space] <-> O2 [periplasm]
   Genes: ECSE_0261 or ECSE_0988 or ECSE_1460 or ECSE_2483

197. Octanoate transport via diffusion (extracellular to periplasm) (OCTAtex)
   Octanoate (n-C8:0) [extracellular space] <-> Octanoate (n-C8:0) [periplasm]
   Genes: ECSE_0261 or ECSE_0988 or ECSE_1460 or ECSE_2483

198. Phenethylacetaldehyde transport via diffusion (extracellular to periplasm) (PACALDtex)
   Phenylacetaldehyde [extracellular space] <-> Phenylacetaldehyde [periplasm]
   Genes: ECSE_0261 or ECSE_0988 or ECSE_1460 or ECSE_2483

199. Phenethylamine transport via diffusion (extracellular to periplasm) (PEAMNtex)
   Phenethylamine [extracellular space] <-> Phenethylamine [periplasm]
   Genes: ECSE_0261 or ECSE_0988 or ECSE_1460 or ECSE_2483

200. Nickel transport via diffusion (extracellular to periplasm) (NI2tex)
   Nickel [extracellular space] <-> Nickel [periplasm]
   Genes: ECSE_0261 or ECSE_0988 or ECSE_1460 or ECSE_2483

201. L-phenylalanine transport via diffusion (extracellular to periplasm) (PHEtex)
   L-Phenylalanine [extracellular space] <-> L-Phenylalanine [periplasm]
   Genes: ECSE_0261 or ECSE_0988 or ECSE_1460 or ECSE_2483

202. Phosphate transport via diffusion (extracellular to periplasm) (PItex)
   Phosphate [extracellular space] <-> Phosphate [periplasm]
   Genes: ECSE_0261 or ECSE_0988 or ECSE_1460 or ECSE_2483

203. NMN transport via diffusion (extracellular to periplasm) (NMNtex)
   NMN [extracellular space] <-> NMN [periplasm]
   Genes: ECSE_0261 or ECSE_0988 or ECSE_1460 or ECSE_2483

204. Nitrite transport via diffusion (extracellular to periplasm) (NO2tex)
   Nitrite [extracellular space] <-> Nitrite [periplasm]
   Genes: ECSE_0261 or ECSE_0988 or ECSE_1460 or ECSE_2483

205. Propanal transport via diffusion (extracellular to periplasm) (PPALtex)
   Propanal [extracellular space] <-> Propanal [periplasm]
   Genes: ECSE_0261 or ECSE_0988 or ECSE_1460 or ECSE_2483

206. Propionate transport via diffusion (PPAtex)
   Propionate (n-C3:0) [extracellular space] <-> Propionate (n-C3:0) [periplasm]
   Genes: ECSE_1460 or ECSE_0988 or ECSE_2483 or ECSE_0261

207. Nitrate transport via diffusion (extracellular to periplasm) (NO3tex)
   Nitrate [extracellular space] <-> Nitrate [periplasm]
   Genes: ECSE_1460 or ECSE_0261 or ECSE_0988 or ECSE_2483

208. Pantothenate transport via diffusion (extracellular to periplasm) (PNTOtex)
   (R)-Pantothenate [extracellular space] <-> (R)-Pantothenate [periplasm]
   Genes: ECSE_0261 or ECSE_0988 or ECSE_1460 or ECSE_2483

209. 3-phenylpropionate transport via diffusion (extracellular to periplasm) (PPPNtex)
   Phenylpropanoate [extracellular space] <-> Phenylpropanoate [periplasm]
   Genes: ECSE_0261 or ECSE_0988 or ECSE_1460 or ECSE_2483

210. Phosphonate transport via diffusion (extracellular to periplasm) (PPTtex)
   Phosphonate [extracellular space] <-> Phosphonate [periplasm]
   Genes: ECSE_0261 or ECSE_0988 or ECSE_1460 or ECSE_2483

211. Nitric oxide transport via diffusion (extracellular to periplasm) (NOtex)
   Nitric oxide [extracellular space] <-> Nitric oxide [periplasm]
   Genes: ECSE_0261 or ECSE_0988 or ECSE_1460 or ECSE_2483

212. L-Prolinylglycine transport via diffusion (extracellular to periplasm) (PROGLYtex)
   L-Prolinylglycine [extracellular space] <-> L-Prolinylglycine [periplasm]
   Genes: ECSE_0261 or ECSE_0988 or ECSE_1460 or ECSE_2483

213. Putrescine transport via diffusion (extracellular to periplasm) (PTRCtex)
   Putrescine [extracellular space] <-> Putrescine [periplasm]
   Genes: ECSE_0261 or ECSE_0988 or ECSE_1460 or ECSE_2483

214. L-proline transport via diffusion (extracellular to periplasm) (PROtex)
   L-Proline [extracellular space] <-> L-Proline [periplasm]
   Genes: ECSE_1460 or ECSE_2483 or ECSE_0261 or ECSE_0988

215. Psicoselysine transporter via diffusion (extracellular) (PSCLYStex)
   Psicoselysine [extracellular space] <-> Psicoselysine [periplasm]
   Genes: ECSE_2483 or ECSE_1460 or ECSE_0261 or ECSE_0988

216. Pyridoxamine transport via diffusion (extracellular) (PYDAMtex)
   Pyridoxamine [extracellular space] <-> Pyridoxamine [periplasm]
   Genes: ECSE_2483 or ECSE_0988 or ECSE_1460 or ECSE_0261

217. Phospho-L-serine transport via diffusion (extracellular to periplasm) (PSERtex)
   O-Phospho-L-serine [extracellular space] <-> O-Phospho-L-serine [periplasm]
   Genes: ECSE_0261 or ECSE_0988 or ECSE_1460 or ECSE_2483

218. Pyridoxine transport via diffusion (extracellular) (PYDXNtex)
   Pyridoxine [extracellular space] <-> Pyridoxine [periplasm]
   Genes: ECSE_2483 or ECSE_0988 or ECSE_1460 or ECSE_0261

219. Pyridoxal transport via diffusion (extracellular) (PYDXtex)
   Pyridoxal [extracellular space] <-> Pyridoxal [periplasm]
   Genes: ECSE_2483 or ECSE_0988 or ECSE_1460 or ECSE_0261

220. Pyruvate transport via diffusion (extracellular to periplasm) (PYRtex)
   Pyruvate [extracellular space] <-> Pyruvate [periplasm]
   Genes: ECSE_0261 or ECSE_0988 or ECSE_1460 or ECSE_2483

221. Ribose transport via diffusion (extracellular to periplasm) (RIBtex)
   D-Ribose [extracellular space] <-> D-Ribose [periplasm]
   Genes: ECSE_0261 or ECSE_0988 or ECSE_1460 or ECSE_2483

222. Quinate transport via diffusion (extracellular to periplasm) (QUIN2tex)
   Quinate [extracellular space] <-> Quinate [periplasm]
   Genes: ECSE_2483 or ECSE_1460 or ECSE_0261 or ECSE_0988

223. L-rhamnose transport via diffusion (extracellular to periplasm) (RMNtex)
   L-Rhamnose [extracellular space] <-> L-Rhamnose [periplasm]
   Genes: ECSE_2483 or ECSE_0261 or ECSE_0988 or ECSE_1460

224. Ribose 5-phosphate transport via diffusion (extracellular to periplasm) (R5Ptex)
   Alpha-D-Ribose 5-phosphate [extracellular space] <-> Alpha-D-Ribose 5-phosphate [periplasm]
   Genes: ECSE_0261 or ECSE_0988 or ECSE_1460 or ECSE_2483

225. D-sorbitol transport via diffusion (extracellular to periplasm) (SBTtex)
   D-Sorbitol [extracellular space] <-> D-Sorbitol [periplasm]
   Genes: ECSE_0261 or ECSE_0988 or ECSE_1460 or ECSE_2483

226. Selenate transport via diffusion (extracellular to periplasm) (SELtex)
   Selenate [extracellular space] <-> Selenate [periplasm]
   Genes: ECSE_1460 or ECSE_0988 or ECSE_2483 or ECSE_0261

227. Succinate transport via diffusion (extracellular to periplasm) (SUCCtex)
   Succinate [extracellular space] <-> Succinate [periplasm]
   Genes: ECSE_0261 or ECSE_0988 or ECSE_1460 or ECSE_2483

228. Sucrose transport transport via diffusion (extracellular to periplasm) (SUCRtex)
   Sucrose [extracellular space] <-> Sucrose [periplasm]
   Genes: ECSE_0261 or ECSE_0988 or ECSE_1460 or ECSE_2483

229. L-serine transport via diffusion (extracellular to periplasm) (SERtex)
   L-Serine [extracellular space] <-> L-Serine [periplasm]
   Genes: ECSE_0261 or ECSE_0988 or ECSE_1460 or ECSE_2483

230. Sulfoaceate transport via diffusion (extracellular to periplasm) (SULFACtex)
   Sulfoacetate [extracellular space] <-> Sulfoacetate [periplasm]
   Genes: ECSE_1460 or ECSE_2483 or ECSE_0261 or ECSE_0988

231. D-tartrate transport via diffusion (extracellular to periplasm) (TARTRDtex)
   D-tartrate [extracellular space] <-> D-tartrate [periplasm]
   Genes: ECSE_1460 or ECSE_2483 or ECSE_0261 or ECSE_0988

232. Tartrate transport via diffusion (extracellular to periplasm) (TARTRtex)
   L-tartrate [extracellular space] <-> L-tartrate [periplasm]
   Genes: ECSE_0261 or ECSE_0988 or ECSE_1460 or ECSE_2483

233. Phospho-L-threonine transport via diffusion (extracellular to periplasm) (THRPtex)
   L-Threonine O-3-phosphate [extracellular space] <-> L-Threonine O-3-phosphate [periplasm]
   Genes: ECSE_0261 or ECSE_0988 or ECSE_1460 or ECSE_2483

234. Shikimate transport via diffusion (extracellular to periplasm) (SKMtex)
   Shikimate [extracellular space] <-> Shikimate [periplasm]
   Genes: ECSE_0261 or ECSE_0988 or ECSE_1460 or ECSE_2483

235. Selenite transport via diffusion (extracellular to periplasm) (SLNTtex)
   Selenite [extracellular space] <-> Selenite [periplasm]
   Genes: ECSE_1460 or ECSE_0988 or ECSE_2483 or ECSE_0261

236. SO2 transport via diffusion (extracellular to periplasm) (SO2tex)
   Sulfur dioxide [extracellular space] <-> Sulfur dioxide [periplasm]
   Genes: ECSE_0261 or ECSE_0988 or ECSE_1460 or ECSE_2483

237. Taurine transport via diffusion (extracellular to periplasm) (TAURtex)
   Taurine [extracellular space] <-> Taurine [periplasm]
   Genes: ECSE_0261 or ECSE_0988 or ECSE_1460 or ECSE_2483

238. Thiocyanate transport via diffusion (extracellular to periplasm) (TCYNTtex)
   Thiocyanate [extracellular space] <-> Thiocyanate [periplasm]
   Genes: ECSE_0261 or ECSE_0988 or ECSE_1460 or ECSE_2483

239. Sulfite transport via diffusion (extracellular to periplasm) (SO3tex)
   Sulfite [extracellular space] <-> Sulfite [periplasm]
   Genes: ECSE_0261 or ECSE_0988 or ECSE_1460 or ECSE_2483

240. Sulfate transport via diffusion (extracellular to periplasm) (SO4tex)
   Sulfate [extracellular space] <-> Sulfate [periplasm]
   Genes: ECSE_0261 or ECSE_0988 or ECSE_1460 or ECSE_2483

241. Spermidine transport via diffusion (extracellular to periplasm) (SPMDtex)
   Spermidine [extracellular space] <-> Spermidine [periplasm]
   Genes: ECSE_0261 or ECSE_0988 or ECSE_1460 or ECSE_2483

242. Thymidine transport via diffusion (extracellular to periplasm) (THMDtex)
   Thymidine [extracellular space] <-> Thymidine [periplasm]
   Genes: ECSE_0261 or ECSE_0988 or ECSE_1460 or ECSE_2483

243. Thiamine transport via diffusion (extracellular to periplasm) (THMtex)
   Thiamin [extracellular space] <-> Thiamin [periplasm]
   Genes: ECSE_0261 or ECSE_0988 or ECSE_1460 or ECSE_2483

244. Tungstate transport via diffusion (extracellular to periplasm) (TUNGStex)
   Tungstate [extracellular space] <-> Tungstate [periplasm]
   Genes: ECSE_2483 or ECSE_1460 or ECSE_0261 or ECSE_0988

245. Tyramine transport via diffusion (extracellular to periplasm) (TYMtex)
   Tyramine [extracellular space] <-> Tyramine [periplasm]
   Genes: ECSE_0261 or ECSE_0988 or ECSE_1460 or ECSE_2483

246. Phopho-L-tyrosine transport via diffusion (extracellular to periplasm) (TYRPtex)
   Phosphotyrosine [extracellular space] <-> Phosphotyrosine [periplasm]
   Genes: ECSE_2483 or ECSE_0261 or ECSE_0988 or ECSE_1460

247. L-threonine transport via diffusion (extracellular to periplasm) (THRtex)
   L-Threonine [extracellular space] <-> L-Threonine [periplasm]
   Genes: ECSE_0261 or ECSE_0988 or ECSE_1460 or ECSE_2483

248. Uracil transport via diffusion (extracellular to periplasm) (URAtex)
   Uracil [extracellular space] <-> Uracil [periplasm]
   Genes: ECSE_0261 or ECSE_0988 or ECSE_1460 or ECSE_2483

249. L-tyrosine transport via diffusion (extracellular to periplasm) (TYRtex)
   L-Tyrosine [extracellular space] <-> L-Tyrosine [periplasm]
   Genes: ECSE_0261 or ECSE_0988 or ECSE_1460 or ECSE_2483

250. Urea transport via diffusion (extracellular to periplasm) (UREAtex)
   Urea [extracellular space] <-> Urea [periplasm]
   Genes: ECSE_0261 or ECSE_0988 or ECSE_1460 or ECSE_2483

251. Thymine transport via diffusion (extracellular to periplasm) (THYMtex)
   Thymine [extracellular space] <-> Thymine [periplasm]
   Genes: ECSE_0988 or ECSE_1460 or ECSE_2483 or ECSE_0261

252. UDP-N-acetyl-D-glucosamine transport via diffusion (extracellular to periplasm) (UACGAMtex)
   UDP-N-acetyl-D-glucosamine [extracellular space] <-> UDP-N-acetyl-D-glucosamine [periplasm]
   Genes: ECSE_0261 or ECSE_0988 or ECSE_1460 or ECSE_2483

253. L-valine transport via diffusion (extracellular to periplasm) (VALtex)
   L-Valine [extracellular space] <-> L-Valine [periplasm]
   Genes: ECSE_0261 or ECSE_0988 or ECSE_1460 or ECSE_2483

254. UDP-N-acetyl-D-galactosamine transport via diffusion (extracellular to periplasm) (UDPACGALtex)
   UDP-N-acetyl-D-galactosamine [extracellular space] <-> UDP-N-acetyl-D-galactosamine [periplasm]
   Genes: ECSE_0261 or ECSE_0988 or ECSE_1460 or ECSE_2483

255. UDPgalactose transport via diffusion (extracellular to periplasm) (UDPGALtex)
   UDPgalactose [extracellular space] <-> UDPgalactose [periplasm]
   Genes: ECSE_0261 or ECSE_0988 or ECSE_1460 or ECSE_2483

256. Xanthine transport via diffusion (extracellular to periplasm) (XANtex)
   Xanthine [extracellular space] <-> Xanthine [periplasm]
   Genes: ECSE_0261 or ECSE_0988 or ECSE_1460 or ECSE_2483

257. UDP-D-glucuronate transport via diffusion (extracellular to periplasm) (UDPGLCURtex)
   UDP-D-glucuronate [extracellular space] <-> UDP-D-glucuronate [periplasm]
   Genes: ECSE_0261 or ECSE_0988 or ECSE_1460 or ECSE_2483

258. UDPglucose transport via diffusion (extracellular to periplasm) (UDPGtex)
   UDPglucose [extracellular space] <-> UDPglucose [periplasm]
   Genes: ECSE_0261 or ECSE_0988 or ECSE_1460 or ECSE_2483

259. XMP transport via diffusion (extracellular to periplasm) (XMPtex)
   Xanthosine 5'-phosphate [extracellular space] <-> Xanthosine 5'-phosphate [periplasm]
   Genes: ECSE_0261 or ECSE_0988 or ECSE_1460 or ECSE_2483

260. Xanthosine transport via diffusion (extracellular to periplasm) (XTSNtex)
   Xanthosine [extracellular space] <-> Xanthosine [periplasm]
   Genes: ECSE_0261 or ECSE_0988 or ECSE_1460 or ECSE_2483

261. L-xylulose transport via diffusion (extracellular to periplasm) (XYLUtex)
   L-Xylulose [extracellular space] <-> L-Xylulose [periplasm]
   Genes: ECSE_0261 or ECSE_0988 or ECSE_1460 or ECSE_2483

262. UMP transport via diffusion (extracellular to periplasm) (UMPtex)
   UMP [extracellular space] <-> UMP [periplasm]
   Genes: ECSE_0988 or ECSE_1460 or ECSE_2483 or ECSE_0261

263. D-xylose transport via diffusion (extracellular to periplasm) (XYLtex)
   D-Xylose [extracellular space] <-> D-Xylose [periplasm]
   Genes: ECSE_0261 or ECSE_0988 or ECSE_1460 or ECSE_2483

264. Trimethylamine N-oxide transport via diffusion (extracellular to periplasm) (TMAOtex)
   Trimethylamine N-oxide [extracellular space] <-> Trimethylamine N-oxide [periplasm]
   Genes: ECSE_0261 or ECSE_0988 or ECSE_1460 or ECSE_2483

265. Zinc (Zn+2) transport via diffusion (extracellular to periplasm) (Zn2tex)
   Zinc [extracellular space] <-> Zinc [periplasm]
   Genes: ECSE_0261 or ECSE_0988 or ECSE_1460 or ECSE_2483

266. Trimethylamine transport via diffusion (extracellular to periplasm) (TMAtex)
   Trimethylamine [extracellular space] <-> Trimethylamine [periplasm]
   Genes: ECSE_0261 or ECSE_0988 or ECSE_1460 or ECSE_2483

267. Trehalose transport via diffusion (extracellular to periplasm) (TREtex)
   Trehalose [extracellular space] <-> Trehalose [periplasm]
   Genes: ECSE_0261 or ECSE_0988 or ECSE_1460 or ECSE_2483

268. L-tryptophan transport via diffusion (extracellular to periplasm) (TRPtex)
   L-Tryptophan [extracellular space] <-> L-Tryptophan [periplasm]
   Genes: ECSE_0261 or ECSE_0988 or ECSE_1460 or ECSE_2483

269. Thiosulfate transport via diffusion (extracellular to periplasm) (TSULtex)
   Thiosulfate [extracellular space] <-> Thiosulfate [periplasm]
   Genes: ECSE_0261 or ECSE_0988 or ECSE_1460 or ECSE_2483

270. Tetracycline transport via diffusion (extracellular to periplasm) (TTRCYCtex)
   Tetracycline [extracellular space] <-> Tetracycline [periplasm]
   Genes: ECSE_1460 or ECSE_2483 or ECSE_0988 or ECSE_0261

271. D-arabinose transport via diffusion (extracellular to periplasm) (DARBtex)
   D Arabinose [extracellular space] <-> D Arabinose [periplasm]
   Genes: ECSE_0261 or ECSE_0988 or ECSE_1460 or ECSE_2483